Pathway figure: Network Toxicology Guided Mechanism Study on the Association between Thyroid Function and Exposures to Polychlorinated Biphenyls Mixture
Paper: Network Toxicology Guided Mechanism Study on the Association between Thyroid Function and Exposures to Polychlorinated Biphenyls Mixture. Chunxia Li, et al. Biomed Res Int. 2022;2022:2394398. PMC9532094, F5

Caption: The target distribution of PCB in the thyroid hormone signaling pathway. The diagram was built using the KEGG database (https://www.kegg.jp/) (red rectangle indicating potential targets: GSK3B, MAP2K1, THRB, THRA, PDPK1, SRC, PIK3R1, ESR1, RXRA, and TP53.)
